References for The Epithelial Chloride Channel (E-ClC) Family (TC 1.A.13)

Agnel, M., T. Vermat, and J. Culouscou. (1999). Identification of three novel members of the calcium-dependent chloride channel (CaCC) family predominantly expressed in the digestive tract and trachea. FEBS Lett. 455: 295-301.
Antonets, K.S., K.V. Volkov, A.L. Maltseva, L.M. Arshakian, A.P. Galkin, and A.A. Nizhnikov. (2016). Proteomic Analysis of Escherichia coli Protein Fractions Resistant to Solubilization by Ionic Detergents. Biochemistry (Mosc) 81: 34-46.
Barrett, K.E. and S.J. Keely. (2000). Chloride secretion by the intestinal epithelium: molecular basis and regulatory aspects. Annu. Rev. Physiol. 62: 535-572.
Bartenschlager, F., N. Klymiuk, C. Weise, B. Kuropka, A.D. Gruber, and L. Mundhenk. (2022). Evolutionarily conserved properties of CLCA proteins 1, 3 and 4, as revealed by phylogenetic and biochemical studies in avian homologues. PLoS One 17: e0266937.
Elble, R.C., G. Ji, K. Nehrke, J. DeBiasio, P.D. Kingsley, M.I. Kotlikoff, and B.U. Pauli. (2002). Molecular and functional characterization of a murine calcium-activated chloride channel expressed in smooth muscle. J. Biol. Chem. 277: 18586-18591.
Evans, S.R., W.B. Thoreson, and C.L. Beck. (2004). Molecular and functional analyses of two new calcium-activated chloride channel family members from mouse eye and intestine. J. Biol. Chem. 279: 41792-41800.
Fuller, C.M., I.I. Ismailov, D.A. Keeton, and D.J. Benos. (1994). Phosphorylation and activation of a bovine tracheal anion channel by Ca2+/calmodulin-dependent protein kinase II. J. Biol. Chem. 269: 26642-26650.
Gibson, A., A.P. Lewis, K. Affleck, A.J. Aitken, E. Meldrum, and N. Thompson. (2005). hCLCA1 and mCLCA3 are secreted non-integral membrane proteins and therefore are not ion channels. J. Biol. Chem. 280: 27205-27212.
Lee, R.M. and S.M. Jeong. (2016). [Identification of a Novel Calcium (Ca^(2+))-Activated Chloride Channel Accessory Gene in Xenopus laevis]. Mol Biol (Mosk) 50: 106-114.
Lee, R.M., R.H. Ryu, S.W. Jeong, S.J. Oh, H. Huang, J.S. Han, C.H. Lee, C.J. Lee, L.Y. Jan, and S.M. Jeong. (2011). Isolation and Expression Profile of the Ca-Activated Chloride Channel-like Membrane Protein 6 Gene in Xenopus laevis. Lab Anim Res 27: 109-116.
Ran, S. and D.J. Benos. (1992). Immunopurification and structural analysis of a putative epithelial Cl- channel protein isolated from bovine trachea. J. Biol. Chem. 267: 3618-3625.
Ran, S., C.M. Fuller, M. Pia Arrate, R. Latorre, and D.J. Benos. (1992). Functional reconstitution of a chloride channel protein from bovine trachea. J. Biol. Chem. 267: 20630-20637.
Rogers, D.F. (2003). Pulmonary mucus: Pediatric perspective. Pediatr Pulmonol 36: 178-188.
Sala-Rabanal, M., Z. Yurtsever, K.N. Berry, and T.J. Brett. (2015). Novel Roles for Chloride Channels, Exchangers, and Regulators in Chronic Inflammatory Airway Diseases. Mediators Inflamm 2015: 497387.
Seltmann, K., B. Hettich, S. Abele, S. Gurri, V. Mantella, J.C. Leroux, and S. Werner. (2024). Transport of CLCA2 to the nucleus by extracellular vesicles controls keratinocyte survival and migration. J Extracell Vesicles 13: e12430.
Xin, W., J. Zhang, H. Zhang, X. Ma, Y. Zhang, Y. Li, and F. Wang. (2022). CLCA2 overexpression suppresses epithelial-to-mesenchymal transition in cervical cancer cells through inactivation of ERK/JNK/p38-MAPK signaling pathways. BMC Mol. Cell Biol. 23: 44.
Yoon, I.S., S.M. Jeong, S.N. Lee, J.H. Lee, J.H. Kim, M.K. Pyo, J.H. Lee, B.H. Lee, S.H. Choi, H. Rhim, H. Choe, and S.Y. Nah. (2006). Cloning and heterologous expression of a Ca2+-activated chloride channel isoform from rat brain. Biol Pharm Bull 29: 2168-2173.
Zhang, J., X. Wang, Z. Li, Z. Wang, X. Hao, Y. Li, and Y. Zhang. (2025). Comprehensive bioinformatics analysis was used to identify and verify differentially expressed genes in targeted therapy of colon cancer. Sci Rep 15: 14922.